superpathway of sterol biosynthesis in diatoms

Organisms with evidence: Arabidopsis thaliana, Nicotiana benthamiana, Solanum lycopersicum, Chlamydomonas reinhardtii, Saccharomyces cerevisiae, Homo sapiens, Bombyx mori, Solanum tuberosum
Source: MetaCyc
The source copy stores no step order; order and directions below are inferred from shared metabolites.

Reactions in order:
1. S-adenosyl-L-methionine + cycloartenol => H+ + S-adenosyl-L-homocysteine + 24-methylenecycloartanol (EC 2.1.1.41; RXN-4021)
   enzyme: sterol methyltransferase [Arabidopsis thaliana], encoded by SMT2 (At1g20330); inhibited by 24-methylenecycloartanol (competitive), sitosterol (competitive), 25-azacycloartenol (noncompetitive), 24-ethylidenelophenol (competitive)
   enzyme: sterol methyltransferase [Arabidopsis thaliana], encoded by SMT1 (At5g13710)
2. 24-methylenecycloartanol + 6 ferrocytochrome b5 + 3 oxygen + 5 H+ => 4α-carboxy-4β,14α-dimethyl-9β,19-cyclo-5α-ergost-24(24^1)-en-3β-ol + 6 ferricytochrome b5 + 4 H2O (EC 1.14.18.10; RXN-19720)
   enzyme: 24-methylenecycloartanol 4α-methyl monooxygenase [Arabidopsis thaliana], encoded by SMO1-3 (At4g22755), SMO1-1 (At4g12110), SMO1-2 (At4g22756)
3. 4α-carboxy-4β,14α-dimethyl-9β,19-cyclo-5α-ergost-24(24^1)-en-3β-ol + NAD+ => cycloeucalenone + NADH + CO2 (EC 1.1.1.418; RXN-11928)
   enzyme: 4α-carboxy-4β,14α-dimethyl-9β,19-cyclo-5α-ergost-24(24^1)-en-3β-ol 3-dehydrogenase [Nicotiana benthamiana], encoded by 3βHSD (Q14RS5)
   enzyme: 3β-hydroxysteroid dehydrogenase / C4-decarboxylase [Arabidopsis thaliana], encoded by 3β-HSD/D1 (At1g47290)
   enzyme: 4α-carboxy-4β,14α-dimethyl-9β,19-cyclo-5α-ergost-24(24^1)-en-3β-ol 3-dehydrogenase [Solanum lycopersicum], encoded by 3βHSD-2 (K4BA43); located in endoplasmic reticulum membrane
   enzyme: 3β-hydroxysteroid dehydrogenase/C4-decarboxylase [Arabidopsis thaliana], encoded by 3β-HSD/D2 (At2g26260)
4. cycloeucalenone + NADPH + H+ => cycloeucalenol + NADP+ (EC 1.1.1.270; RXN-11929)
   enzyme: cycloeucalenone reductase [Solanum lycopersicum], encoded by SDR (Q9LEG3)
   enzyme: cycloeucalenone reductase, gene not recorded (protein sterone reducatase)
5. cycloeucalenol => obtusifoliol (EC 5.5.1.9; CYCLOEUCALENOL-CYCLOISOMERASE-RXN)
   enzyme: cycloeucalenol isomerase [Solanum lycopersicum], encoded by CPI (B6VAZ5)
   enzyme: cycloeucalenol cycloisomerase [Arabidopsis thaliana], encoded by CPI1 (At5g50375)
   enzyme: cycloeucalenol isomerase, gene not recorded (protein cyclopropyl sterol isomerase)
   enzyme: cycloeucalenol cycloisomerase [Nicotiana benthamiana], encoded by CPI
6. obtusifoliol + 3 oxygen + 3 reduced [NADPH-hemoprotein reductase] => 4α-methyl-5α-ergosta-8,14,24(28)-trien-3β-ol + formate + 4 H2O + 3 oxidized [NADPH-hemoprotein reductase] + H+ (EC 1.14.14.154; 1.14.13.70-RXN)
   enzyme: obtusifoliol 14α-demethylase [Arabidopsis thaliana], encoded by CYP51G1 (At1g11680)
   enzyme: obtusifoliol-14α-demethylase, gene not recorded; inhibited by 7-oxo-24-xi(24')-dihydro-obtusifoliol (competitive), methyl-1-(2,2-dimethylindan-1S-yl)-imidazole-5-carboxylate (uncompetitive), 7-oxo-24(25)-dihydro-29-nor-lanosterol (competitive), methyl-1-(2,2-dimethylindan-1R-yl)-imidazole-5-carboxylate (uncompetitive)
7. 4α-methyl-5α-ergosta-8,14,24(28)-trien-3β-ol + NADPH + H+ => 4α-methyl-5α-ergosta-8,24-dien-3β-ol + NADP+ (EC 1.3.1.70; RXN-4144)
   enzyme: 4α-methyl-5α-ergosta-8,14,24(28)-trien-3β-ol reductase [Solanum lycopersicum], encoded by C14-R (K4CQT4)
   enzyme: 4α-methyl-5α-ergosta-8,14,24(28)-dien-3β-ol Δ14-sterol reductase [Arabidopsis thaliana], encoded by FK (At3g52940); inhibited by 15-azasterol
8. 4α-methyl-5α-ergosta-8,24-dien-3β-ol <=> 24-methylidenelophenol (EC 5.3.3.5; RXN-4161)
   enzyme: 4α-methyl-5α-ergosta-8,24-dien-3β-ol isomerase [Solanum lycopersicum], encoded by 8,7 SI (K4CAF3); located in endoplasmic reticulum membrane
   enzyme: 4α-methyl-5α-ergosta-8,14,24(28)-dien-3β-ol Δ8-Δ7-sterol isomerase [Arabidopsis thaliana], encoded by HYD1 (At1g20050)
9. S-adenosyl-L-methionine + 24-methylidenelophenol => S-adenosyl-L-homocysteine + (24E)-24-ethylidenelophenol + H+ (EC 2.1.1.M86; RXN-22199)
   no enzyme is linked to this step in the database
10. (24E)-24-ethylidenelophenol + 6 ferrocytochrome b5 + 3 oxygen + 5 H+ => (24E)-4alpha-carboxy-stigmasta-7,24(24^1)-dien-3beta-ol + 6 ferricytochrome b5 + 4 H2O (EC 1.14.18.11; RXN-22203)
   no enzyme is linked to this step in the database
11. (24E)-4alpha-carboxy-stigmasta-7,24(24^1)-dien-3beta-ol + NAD+ => isoavenastenone + NADH + CO2 (EC 1.1.1.418; RXN-22204)
   no enzyme is linked to this step in the database
12. isoavenastenone + NADPH + H+ => isoavenasterol + NADP+ (EC 1.1.1.270; RXN-22205)
   no enzyme is linked to this step in the database
13. isoavenasterol + 2 ferrocytochrome b5 + oxygen + 2 H+ => 5-dehydroisoavenasterol + 2 ferricytochrome b5 + 2 H2O (EC 1.14.19.20; RXN-22206)
   no enzyme is linked to this step in the database
14. 5-dehydroisoavenasterol + NADPH + H+ => fucosterol + NADP+ (EC 1.3.1.21; RXN-22198)
   no enzyme is linked to this step in the database
15. fucosterol + NADPH + H+ => clionasterol + NADP+ (EC 1.3.1.71; RXN-22196)
   no enzyme is linked to this step in the database
16. 24-methylidenelophenol + 3 oxygen + 6 ferrocytochrome b5 + 5 H+ => 4α-carboxy-ergosta-7,24(24^1)-dien-3β-ol + 6 ferricytochrome b5 + 4 H2O (EC 1.14.18.11; RXN-19724)
   enzyme: 24-methylenelophenol methyl 4α-methyl monooxygenase [Arabidopsis thaliana], encoded by SMO2-2 (At1g07420)
   enzyme: 24-methylidenelophenol 4α-methyl monooxygenase [Arabidopsis thaliana], encoded by SMO2-1 (At2g29390)
   follows step 8
17. 4α-carboxy-ergosta-7,24(24^1)-dien-3β-ol + NAD+ => episterone + NADH + CO2 (EC 1.1.1.418; RXN-11933)
   enzyme: 3β-hydroxysteroid dehydrogenase/C4-decarboxylase [Arabidopsis thaliana], encoded by 3β-HSD/D2 (At2g26260)
   enzyme: 4α-carboxy-ergosta-7,24(24^1)-dien-3β-ol 3-dehydrogenase [Solanum lycopersicum], encoded by 3βHSD-2 (K4BA43); located in endoplasmic reticulum membrane
   enzyme: 4α-carboxy-ergosta-7,24(24^1)-dien-3β-ol hydroxysteroid dehydrogenase / C4-decarboxylase [Arabidopsis thaliana], encoded by 3β-HSD/D1 (At1g47290)
   enzyme: 4α-carboxy-ergosta-7,24(24^1)-dien-3β-ol 3-dehydrogenase [Nicotiana benthamiana], encoded by 3βHSD (Q14RS5)
18. episterone + NADPH + H+ => episterol + NADP+ (EC 1.1.1.-; RXN-11934)
   enzyme: episterone reductase [Solanum lycopersicum], encoded by SDR (Q9LEG3)
19. episterol + oxygen + 2 ferrocytochrome b5 + 2 H+ => ergosta-5,7,24(28)-trien-3β-ol + 2 H2O + 2 ferricytochrome b5 (EC 1.14.19.20; RXN3O-218)
   enzyme: episterol C-5 desaturase [Chlamydomonas reinhardtii], encoded by ERG3 (A8JFB0)
   enzyme: C-5 sterol desaturase [Saccharomyces cerevisiae], encoded by ERG3 (YLR056W)
   enzyme: epi-sterol-desaturase, gene not recorded (protein Δ7-sterol-C5-desaturase)
   enzyme: C-5 sterol desaturase [Arabidopsis thaliana], encoded by DWF7
20. ergosta-5,7,24(28)-trien-3β-ol + NADPH + H+ => 24-methylenecholesterol + NADP+ (EC 1.3.1.21; RXN-707)
   enzyme: 5-dehydroepisterol Δ7 reductase [Arabidopsis thaliana], encoded by DWF5 (At1g50430); located in endoplasmic reticulum
21. 24-methylenecholesterol + NADPH + H+ => 24-epi-campesterol + NADP+ (EC 1.3.1.71; RXN-22207)
   no enzyme is linked to this step in the database
22. cycloartenol + 6 ferrocytochrome b5 + 3 oxygen + 5 H+ => (3beta,9beta)-4alpha-demethyl-4alpha-carboxy-9,19-cyclolanost-24-en-3-ol + 6 ferricytochrome b5 + 4 H2O (EC 1.14.18.10; RXN-21829)
   enzyme: plant 4,4-dimethylsterol C-4alpha-methyl-monooxygenase, gene not recorded
23. (3beta,9beta)-4alpha-demethyl-4alpha-carboxy-9,19-cyclolanost-24-en-3-ol + NAD+ => 31-norcycloartenone + NADH + CO2 (EC 1.1.1.418; RXN-21830)
   no enzyme is linked to this step in the database
24. NADPH + H+ + 31-norcycloartenone => 4α,14α-dimethyl-9β,19-cyclo-5α-cholest-24-en-3β-ol + NADP+ (EC 1.1.1.270; RXN-21831)
   no enzyme is linked to this step in the database
25. 4α,14α-dimethyl-9β,19-cyclo-5α-cholest-24-en-3β-ol => 4α,14α-dimethyl-5α-cholesta-8,24-dien-3β-ol (EC 5.5.1.9; RXN-11876)
   enzyme: 4α,14α-dimethyl-9β,19-cyclo-5α-cholest-24-en-3β-ol isomerase [Arabidopsis thaliana], encoded by CPI1 (At5g50375)
26. 4α,14α-dimethyl-5α-cholesta-8,24-dien-3β-ol + 3 oxygen + 3 reduced [NADPH-hemoprotein reductase] => 4α-methyl-5α-cholesta-8,14,24-trien-3β-ol + formate + 4 H2O + 3 oxidized [NADPH-hemoprotein reductase] + H+ (EC 1.14.14.154; RXN-11881)
   enzyme: 4α,14α-dimethyl-5α-cholesta-8,24-dien-3β-ol demethylase [Arabidopsis thaliana], encoded by CYP51G1 (At1g11680)
27. 4α-methyl-5α-cholesta-8,14,24-trien-3β-ol + NADPH + H+ => 4α-methyl-5α-cholesta-8,24-dien-3β-ol + NADP+ (EC 1.3.1.70; RXN-11878)
   enzyme: 4α-methyl-5α-cholesta-8,14,24-trien-3β-ol Δ14-sterol reductase [Arabidopsis thaliana], encoded by FK (At3g52940)
28. 4α-methyl-5α-cholesta-8,24-dien-3β-ol + 3 oxygen + 6 ferrocytochrome b5 + 5 H+ => 4α-carboxy-5α-cholesta-8,24-dien-3β-ol + 6 ferricytochrome b5 + 4 H2O (EC 1.14.18.9; RXN-13709)
   enzyme: 4-α-methylzymosterol C4-methyl monooxygenase [Homo sapiens], encoded by MSMO1 (Q15800); located in endoplasmic reticulum membrane, plasma membrane (sensu Animalia)
   enzyme: 4-α-methylzymosterol C4α-methyl monooxygenase [Saccharomyces cerevisiae], encoded by ERG25 (YGR060W)
29. 4α-carboxy-5α-cholesta-8,24-dien-3β-ol + NAD(P)+ => zymosterone + NAD(P)H + CO2 (EC 1.1.1.170; RXN66-318)
   enzyme: 4α-carboxy-5α-cholesta-8,24-dien-3β-ol:NAD(P)+ 3-dehydrogenase (decarboxylating) [Homo sapiens], encoded by NSDHL (Q15738)
   enzyme: 4α-carboxy-5α-cholesta-8,24-dien-3β-ol:NAD(P)+ 3-oxidoreductase (decarboxylating) [Saccharomyces cerevisiae], encoded by ERG26 (YGL001C); located in endoplasmic reticulum lumen
30. H+ + zymosterone + NADPH => zymosterol + NADP+ (EC 1.1.1.270; RXN66-319)
   enzyme: 5α-cholesta-8,24-dien-3-one reductase [Saccharomyces cerevisiae], encoded by ERG27 (YLR100W); located in endoplasmic reticulum lumen
   enzyme: 5α-cholesta-8,24-dien-3-one reductase [Homo sapiens], encoded by HSD17B7 (UNQ2563/PRO6243); located in endoplasmic reticulum membrane
31. zymosterol <=> 5α-cholesta-7,24-dien-3β-ol (EC 5.3.3.5; RXN66-320)
   enzyme: Δ8Δ24-cholestadien-3β-ol Δ7-Δ8-isomerase [Homo sapiens], encoded by EBP (Q15125); inhibited by emopamil (competitive), 2,6-dimethyl-4-tridecyl-morpholine (competitive), 25-azacholesterol (competitive), tamoxifen (competitive)
32. 5α-cholesta-7,24-dien-3β-ol + 2 ferrocytochrome b5 + oxygen + 2 H+ => 7-dehydrodesmosterol + 2 ferricytochrome b5 + 2 H2O (EC 1.14.19.20; RXN-11887)
   enzyme: 5α-cholesta-7,24-dien-3β-ol desaturase, gene not recorded (protein Δ7-sterol-C5-desaturase)
   enzyme: 5α-cholest-7,24-dien-3β-ol,NAD(P)H:oxygen 5-oxidoreductase [Homo sapiens], encoded by SC5DL (O75845); located in endoplasmic reticulum membrane
   enzyme: 5alpha-cholest-7,24-dien-3beta-ol,NAD(P)H:oxygen 5-oxidoreductase [Arabidopsis thaliana], encoded by DWF7
33. 7-dehydrodesmosterol + NADPH + H+ => desmosterol + NADP+ (EC 1.3.1.21; RXN66-27)
   enzyme: 7-dehydrodesmosterol Δ7 reductase [Arabidopsis thaliana], encoded by DWF5 (At1g50430); located in endoplasmic reticulum
   enzyme: 7-dehydrodesmosterol-reductase [Homo sapiens], encoded by DHCR7 (Q9UBM7); located in endoplasmic reticulum membrane
34. desmosterol + NADPH + H+ => cholesterol + NADP+ (EC 1.3.1.72; RXN66-28)
   enzyme: desmosterol reductase [Bombyx mori], encoded by DHCR24 (H9J893); cofactors: FAD; located in endoplasmic reticulum membrane
   enzyme: cholesterol:NADP+ Δ24-oxidoreductase, gene not recorded (protein 24-dehydrocholesterol reductase precursor)
   enzyme: desmosterol side chain reductase [Solanum tuberosum], encoded by SSR2 (A0A0C6G5J6)
   enzyme: desmosterol side chain reductase [Solanum lycopersicum], encoded by SSR2 (A0A0C6G3Q8); located in endoplasmic reticulum membrane
   enzyme: desmosterol reductase [Arabidopsis thaliana], encoded by DWF1 (At3g19820); located in endoplasmic reticulum
   enzyme: cholesterol:NADP+ delta24-oxidoreductase [Homo sapiens], encoded by DHCR24

Genes (34): SMT2, SMT1, SMO1-3, SMO1-1, SMO1-2, 3βHSD, 3β-HSD/D1, 3βHSD-2, 3β-HSD/D2, SDR, CPI, CPI1, CYP51G1, C14-R, FK, 8,7 SI, HYD1, SMO2-2, SMO2-1, ERG3, DWF7, DWF5, MSMO1, ERG25, NSDHL, ERG26, ERG27, HSD17B7, EBP, SC5DL, DHCR7, DHCR24, SSR2, DWF1

Identifier: PWY-8240
Pathway class: Sterol Biosynthesis; Triterpenoid Biosynthesis
Sub-pathways: 24-epi-campesterol, fucosterol, and clionasterol biosynthesis (diatoms); cholesterol biosynthesis (diatoms)
Expected taxonomic range: Bacillariophyta
